A mathematical model (Homo sapiens)

61. mw131e3c9d_e77d_48c0_bdbb_77b2c10aaf3d: sgpFc [serum] <=> sgpFc [liver]
   modifiers: sgpFc [serum], sgpFc [liver]
   rate = mw640ca705_e089_4c64_a5f4_9562317e8c76 * mwf345ed7a_0622_403c_b816_c8749a2c9ded - mw43ccad8c_cabf_4eaf_90d5_e06ae43be2cb * mw3667a5e1_02c9_44a0_acb4_b0431faa822d
62. mw14940d1f_6a1f_47cb_8170_801ba645f4c1: sgpFc [serum] <=> sgpFc [gut]
   modifiers: sgpFc [serum], sgpFc [gut]
   rate = mw9f83bdd3_3aa1_47ff_abd6_54e5ce60704a * mwf345ed7a_0622_403c_b816_c8749a2c9ded - mwa071fdbe_d498_4620_a7a4_940aa31c8161 * mwf7796221_1fea_4274_a93e_c00adbf5778c
63. mwb62106e7_e959_4a1d_9a00_b36d4e19a48f: sR_IL6_sgpFc [serum] <=> sR_IL6_sgpFc [liver]
   modifiers: sR_IL6_sgpFc [serum], sR_IL6_sgpFc [liver]
   rate = mw640ca705_e089_4c64_a5f4_9562317e8c76 * mwa2d8dd1c_bb9a_4552_8738_e24671651c1d - mw43ccad8c_cabf_4eaf_90d5_e06ae43be2cb * mw1d9426a3_e1e9_49e0_ad77_eb6833be398a
64. mwad648b6c_45ca_4f41_9747_06db1f6060fc: sR_IL6_sgpFc [serum] <=> sR_IL6_sgpFc [gut]
   modifiers: sR_IL6_sgpFc [serum], sR_IL6_sgpFc [gut]
   rate = mw9f83bdd3_3aa1_47ff_abd6_54e5ce60704a * mwa2d8dd1c_bb9a_4552_8738_e24671651c1d - mwa071fdbe_d498_4620_a7a4_940aa31c8161 * mw2f3d48e0_c9c4_4a0e_aca3_9241eb573296
65. mw2ae288ab_7d03_4a84_a024_c711ad2b77e6: sgpFc [liver] => (nothing)
   modifier: sgpFc [liver]
   rate = mw88ca8d9a_f5cf_41bf_9d9d_fc48f6e1a19e * function_49(mw3667a5e1_02c9_44a0_acb4_b0431faa822d, mw88ca8d9a_f5cf_41bf_9d9d_fc48f6e1a19e, mwbd1d5bc3_d4b9_4aec_9b86_6f776da20a30)
66. mw9629d028_fcc0_4886_9e4d_36eecdb0381d: sgpFc [gut] => (nothing)
   modifier: sgpFc [gut]
   rate = mwe9501423_9fb4_494b_b5b6_288f3fcb17b5 * function_50(mwbd1d5bc3_d4b9_4aec_9b86_6f776da20a30, mwe9501423_9fb4_494b_b5b6_288f3fcb17b5, mwf7796221_1fea_4274_a93e_c00adbf5778c)

Rules and equations
- species_1 = (mw114aa90f_5f5b_4fe8_9406_361c8489b6a1 - Metabolite_80) / (Metabolite_80 / (-100))
- mw0083d743_836f_4238_a17f_4602193d5bc0 = mw92d854a7_8aaf_458e_b5e2_20a63ce9b654 * mw48867e93_f170_44e8_ac7a_185b23e1bf3b / (mw08950572_81b0_4570_b2e4_b9c3462c1425 + mw48867e93_f170_44e8_ac7a_185b23e1bf3b)
- mwd5313618_89eb_4c8c_bc82_66f10f966349 = mw92d854a7_8aaf_458e_b5e2_20a63ce9b654 * mw39c2e431_fdc3_4964_be29_6ca856620b1b / (mw08950572_81b0_4570_b2e4_b9c3462c1425 + mw39c2e431_fdc3_4964_be29_6ca856620b1b)

Functions
- function_4(kIL6Decay, mw53ffe9e6_beef_45c4_90a5_a79197ed506e, mwf626e95e_543f_41e4_aad4_c6bf60ab345b) = kIL6Decay * mwf626e95e_543f_41e4_aad4_c6bf60ab345b / mw53ffe9e6_beef_45c4_90a5_a79197ed506e
- function_5(kCRPDecay, mw114aa90f_5f5b_4fe8_9406_361c8489b6a1, mw53ffe9e6_beef_45c4_90a5_a79197ed506e) = kCRPDecay * mw114aa90f_5f5b_4fe8_9406_361c8489b6a1 / mw53ffe9e6_beef_45c4_90a5_a79197ed506e
- function_9(kRAct, mw88ca8d9a_f5cf_41bf_9d9d_fc48f6e1a19e, mwd2d9d93a_3bd1_4f17_bac1_baba9ef2d55a) = kRAct * mwd2d9d93a_3bd1_4f17_bac1_baba9ef2d55a / mw88ca8d9a_f5cf_41bf_9d9d_fc48f6e1a19e
- function_1(kRLOff, kRLOn, mw03db56ac_8dc6_4931_ae82_fef706d2ee3d, mw30ae63db_6cd3_4b6f_93ad_3350cd360bcc, mw53ffe9e6_beef_45c4_90a5_a79197ed506e, mwf626e95e_543f_41e4_aad4_c6bf60ab345b) = (kRLOn * mw30ae63db_6cd3_4b6f_93ad_3350cd360bcc * mwf626e95e_543f_41e4_aad4_c6bf60ab345b - kRLOff * mw03db56ac_8dc6_4931_ae82_fef706d2ee3d) / mw53ffe9e6_beef_45c4_90a5_a79197ed506e
- function_3(kIL6Synth, mw53ffe9e6_beef_45c4_90a5_a79197ed506e) = kIL6Synth / mw53ffe9e6_beef_45c4_90a5_a79197ed506e
- function_6(kgp130Off, kgp130On, mw4638f126_8cb8_4021_ab41_6ae195743ba0, mw80848184_e2dd_47ce_86d7_7a21479342bd, mw88ca8d9a_f5cf_41bf_9d9d_fc48f6e1a19e, mwd2d9d93a_3bd1_4f17_bac1_baba9ef2d55a) = (kgp130On * mw4638f126_8cb8_4021_ab41_6ae195743ba0 * mw80848184_e2dd_47ce_86d7_7a21479342bd - kgp130Off * mwd2d9d93a_3bd1_4f17_bac1_baba9ef2d55a) / mw88ca8d9a_f5cf_41bf_9d9d_fc48f6e1a19e
- function_18(kRAct, mw824bc3d4_1ac3_4912_9b51_8f14ff1c96b9, mwe9501423_9fb4_494b_b5b6_288f3fcb17b5) = kRAct * mw824bc3d4_1ac3_4912_9b51_8f14ff1c96b9 / mwe9501423_9fb4_494b_b5b6_288f3fcb17b5
- function_19(mw2b255f94_8018_4b99_bde8_918eeac45446, mw6cce2109_0e32_4dd9_98ec_41173e8ef07d, mw9442cd0e_4d7c_4ba6_a695_f84919bdf569, mwe8fc1900_f07d_468b_b5c8_15400a583c3d, mwe9501423_9fb4_494b_b5b6_288f3fcb17b5) = mw9442cd0e_4d7c_4ba6_a695_f84919bdf569 * mw6cce2109_0e32_4dd9_98ec_41173e8ef07d * mw2b255f94_8018_4b99_bde8_918eeac45446 / (mwe8fc1900_f07d_468b_b5c8_15400a583c3d + mw2b255f94_8018_4b99_bde8_918eeac45446) / mwe9501423_9fb4_494b_b5b6_288f3fcb17b5
- function_20(mw48867e93_f170_44e8_ac7a_185b23e1bf3b, mwd36b0261_2480_4cab_9222_2cf8fb0e65dc, mwe9501423_9fb4_494b_b5b6_288f3fcb17b5, mwfd291862_195f_4979_94b5_b4e5ae1b7d52) = mwd36b0261_2480_4cab_9222_2cf8fb0e65dc * mw48867e93_f170_44e8_ac7a_185b23e1bf3b / (mwfd291862_195f_4979_94b5_b4e5ae1b7d52 + mw48867e93_f170_44e8_ac7a_185b23e1bf3b) / mwe9501423_9fb4_494b_b5b6_288f3fcb17b5
- function_21(kRint, mw824bc3d4_1ac3_4912_9b51_8f14ff1c96b9, mwe9501423_9fb4_494b_b5b6_288f3fcb17b5) = kRint * mw824bc3d4_1ac3_4912_9b51_8f14ff1c96b9 / mwe9501423_9fb4_494b_b5b6_288f3fcb17b5
- function_22(mw6cce2109_0e32_4dd9_98ec_41173e8ef07d, mwe9501423_9fb4_494b_b5b6_288f3fcb17b5, mwf44f7f27_5bb1_4c7f_8964_560fa5e1743a) = mwf44f7f27_5bb1_4c7f_8964_560fa5e1743a * mw6cce2109_0e32_4dd9_98ec_41173e8ef07d / mwe9501423_9fb4_494b_b5b6_288f3fcb17b5
- function_23(mw0eb6c959_d408_45a0_a450_928b8c5876bb, mw1667a8e0_9d20_4e59_ba51_596148aba787, mw88ca8d9a_f5cf_41bf_9d9d_fc48f6e1a19e, mwfcf06900_5f2f_4bb3_bb1f_12023612b8a8) = mw1667a8e0_9d20_4e59_ba51_596148aba787 * mw0eb6c959_d408_45a0_a450_928b8c5876bb / (mwfcf06900_5f2f_4bb3_bb1f_12023612b8a8 + mw0eb6c959_d408_45a0_a450_928b8c5876bb) / mw88ca8d9a_f5cf_41bf_9d9d_fc48f6e1a19e
- function_24(mw1667a8e0_9d20_4e59_ba51_596148aba787, mw6cce2109_0e32_4dd9_98ec_41173e8ef07d, mwe9501423_9fb4_494b_b5b6_288f3fcb17b5, mwfcf06900_5f2f_4bb3_bb1f_12023612b8a8) = mw1667a8e0_9d20_4e59_ba51_596148aba787 * mw6cce2109_0e32_4dd9_98ec_41173e8ef07d / (mwfcf06900_5f2f_4bb3_bb1f_12023612b8a8 + mw6cce2109_0e32_4dd9_98ec_41173e8ef07d) / mwe9501423_9fb4_494b_b5b6_288f3fcb17b5
- function_25(kRsynth, mw88ca8d9a_f5cf_41bf_9d9d_fc48f6e1a19e) = kRsynth / mw88ca8d9a_f5cf_41bf_9d9d_fc48f6e1a19e
- function_26(kRdeg, mw80848184_e2dd_47ce_86d7_7a21479342bd, mw88ca8d9a_f5cf_41bf_9d9d_fc48f6e1a19e) = kRdeg * mw80848184_e2dd_47ce_86d7_7a21479342bd / mw88ca8d9a_f5cf_41bf_9d9d_fc48f6e1a19e
- function_2(kgp130Off, kgp130On, mw03db56ac_8dc6_4931_ae82_fef706d2ee3d, mw53ffe9e6_beef_45c4_90a5_a79197ed506e, mw810ff751_fa4e_4143_bd50_169b3e325e1e, mwbbbce920_e8dd_4320_9386_fc94bfb2fc99) = (kgp130On * mw03db56ac_8dc6_4931_ae82_fef706d2ee3d * mwbbbce920_e8dd_4320_9386_fc94bfb2fc99 - kgp130Off * mw810ff751_fa4e_4143_bd50_169b3e325e1e) / mw53ffe9e6_beef_45c4_90a5_a79197ed506e
- function_7(kRLOff, kRLOn, mw0adf3eb4_a196_4c48_b10d_4e9e9faaf9e1, mw10315fa3_6f13_4618_bda8_a8694bd3c374, mw7d86cc23_a1af_44c3_bdb9_71e9b1bb2a83, mw88ca8d9a_f5cf_41bf_9d9d_fc48f6e1a19e) = (kRLOn * mw10315fa3_6f13_4618_bda8_a8694bd3c374 * mw0adf3eb4_a196_4c48_b10d_4e9e9faaf9e1 - kRLOff * mw7d86cc23_a1af_44c3_bdb9_71e9b1bb2a83) / mw88ca8d9a_f5cf_41bf_9d9d_fc48f6e1a19e
- function_27(kRsynth, mwe9501423_9fb4_494b_b5b6_288f3fcb17b5) = kRsynth / mwe9501423_9fb4_494b_b5b6_288f3fcb17b5
- function_28(kRdeg, mw8c9107e6_f51d_442d_b2dc_2bfdbb8482ca, mwe9501423_9fb4_494b_b5b6_288f3fcb17b5) = kRdeg * mw8c9107e6_f51d_442d_b2dc_2bfdbb8482ca / mwe9501423_9fb4_494b_b5b6_288f3fcb17b5
- function_29(kRLOff, kRLOn, mw2c9b0499_3325_4394_8af3_bbf653a944a0, mw7becb5fe_8da8_4285_a821_0d77ad811b62, mwd31f52cc_04e7_40e0_885f_c7b2d9e62215, mwe9501423_9fb4_494b_b5b6_288f3fcb17b5) = (kRLOn * mwd31f52cc_04e7_40e0_885f_c7b2d9e62215 * mw2c9b0499_3325_4394_8af3_bbf653a944a0 - kRLOff * mw7becb5fe_8da8_4285_a821_0d77ad811b62) / mwe9501423_9fb4_494b_b5b6_288f3fcb17b5
- function_30(kRLOff, kRLOn, mw0adf3eb4_a196_4c48_b10d_4e9e9faaf9e1, mw2e464cf3_a09c_4b7c_9f3c_06720016a48e, mw4638f126_8cb8_4021_ab41_6ae195743ba0, mw88ca8d9a_f5cf_41bf_9d9d_fc48f6e1a19e) = (kRLOn * mw2e464cf3_a09c_4b7c_9f3c_06720016a48e * mw0adf3eb4_a196_4c48_b10d_4e9e9faaf9e1 - kRLOff * mw4638f126_8cb8_4021_ab41_6ae195743ba0) / mw88ca8d9a_f5cf_41bf_9d9d_fc48f6e1a19e
- function_31(mw862f1480_c60c_4863_a565_b2c1c77e238e, mw88ca8d9a_f5cf_41bf_9d9d_fc48f6e1a19e, mwd5313618_89eb_4c8c_bc82_66f10f966349) = mw862f1480_c60c_4863_a565_b2c1c77e238e * mwd5313618_89eb_4c8c_bc82_66f10f966349 / mw88ca8d9a_f5cf_41bf_9d9d_fc48f6e1a19e
- function_32(mw53ffe9e6_beef_45c4_90a5_a79197ed506e, mw65c85954_5ca0_4df2_9e22_ff2aa3fbe3f1) = mw65c85954_5ca0_4df2_9e22_ff2aa3fbe3f1 / mw53ffe9e6_beef_45c4_90a5_a79197ed506e
- function_8(kgp130Off, kgp130On, mw7d86cc23_a1af_44c3_bdb9_71e9b1bb2a83, mw80848184_e2dd_47ce_86d7_7a21479342bd, mw88ca8d9a_f5cf_41bf_9d9d_fc48f6e1a19e, mwd2d9d93a_3bd1_4f17_bac1_baba9ef2d55a) = (kgp130On * mw7d86cc23_a1af_44c3_bdb9_71e9b1bb2a83 * mw80848184_e2dd_47ce_86d7_7a21479342bd - kgp130Off * mwd2d9d93a_3bd1_4f17_bac1_baba9ef2d55a) / mw88ca8d9a_f5cf_41bf_9d9d_fc48f6e1a19e
- function_13(kRint, mw7d86cc23_a1af_44c3_bdb9_71e9b1bb2a83, mw88ca8d9a_f5cf_41bf_9d9d_fc48f6e1a19e) = kRint * mw7d86cc23_a1af_44c3_bdb9_71e9b1bb2a83 / mw88ca8d9a_f5cf_41bf_9d9d_fc48f6e1a19e
- function_14(kRint, mw88ca8d9a_f5cf_41bf_9d9d_fc48f6e1a19e, mwd2d9d93a_3bd1_4f17_bac1_baba9ef2d55a) = kRint * mwd2d9d93a_3bd1_4f17_bac1_baba9ef2d55a / mw88ca8d9a_f5cf_41bf_9d9d_fc48f6e1a19e
- function_15(mw0eb6c959_d408_45a0_a450_928b8c5876bb, mw88ca8d9a_f5cf_41bf_9d9d_fc48f6e1a19e, mwf44f7f27_5bb1_4c7f_8964_560fa5e1743a) = mwf44f7f27_5bb1_4c7f_8964_560fa5e1743a * mw0eb6c959_d408_45a0_a450_928b8c5876bb / mw88ca8d9a_f5cf_41bf_9d9d_fc48f6e1a19e
- function_16(kRsynth, mw88ca8d9a_f5cf_41bf_9d9d_fc48f6e1a19e) = kRsynth / mw88ca8d9a_f5cf_41bf_9d9d_fc48f6e1a19e
- function_17(kgp130Off, kgp130On, mw7becb5fe_8da8_4285_a821_0d77ad811b62, mw824bc3d4_1ac3_4912_9b51_8f14ff1c96b9, mw8c9107e6_f51d_442d_b2dc_2bfdbb8482ca, mwe9501423_9fb4_494b_b5b6_288f3fcb17b5) = (kgp130On * mw7becb5fe_8da8_4285_a821_0d77ad811b62 * mw8c9107e6_f51d_442d_b2dc_2bfdbb8482ca - kgp130Off * mw824bc3d4_1ac3_4912_9b51_8f14ff1c96b9) / mwe9501423_9fb4_494b_b5b6_288f3fcb17b5
- function_43(mw53ffe9e6_beef_45c4_90a5_a79197ed506e, mwa2d8dd1c_bb9a_4552_8738_e24671651c1d, mwbd1d5bc3_d4b9_4aec_9b86_6f776da20a30) = mwbd1d5bc3_d4b9_4aec_9b86_6f776da20a30 * mwa2d8dd1c_bb9a_4552_8738_e24671651c1d / mw53ffe9e6_beef_45c4_90a5_a79197ed506e
- function_44(mw53ffe9e6_beef_45c4_90a5_a79197ed506e, mwbd1d5bc3_d4b9_4aec_9b86_6f776da20a30, mwf345ed7a_0622_403c_b816_c8749a2c9ded) = mwbd1d5bc3_d4b9_4aec_9b86_6f776da20a30 * mwf345ed7a_0622_403c_b816_c8749a2c9ded / mw53ffe9e6_beef_45c4_90a5_a79197ed506e
- function_45(mw2f3d48e0_c9c4_4a0e_aca3_9241eb573296, mwbd1d5bc3_d4b9_4aec_9b86_6f776da20a30, mwe9501423_9fb4_494b_b5b6_288f3fcb17b5) = mwbd1d5bc3_d4b9_4aec_9b86_6f776da20a30 * mw2f3d48e0_c9c4_4a0e_aca3_9241eb573296 / mwe9501423_9fb4_494b_b5b6_288f3fcb17b5
- function_46(kgp130Off, kgp130On, mw2f3d48e0_c9c4_4a0e_aca3_9241eb573296, mw7becb5fe_8da8_4285_a821_0d77ad811b62, mwe9501423_9fb4_494b_b5b6_288f3fcb17b5, mwf7796221_1fea_4274_a93e_c00adbf5778c) = (kgp130On * mwf7796221_1fea_4274_a93e_c00adbf5778c * mw7becb5fe_8da8_4285_a821_0d77ad811b62 - kgp130Off * mw2f3d48e0_c9c4_4a0e_aca3_9241eb573296) / mwe9501423_9fb4_494b_b5b6_288f3fcb17b5
- function_47(kgp130Off, kgp130On, mw1d9426a3_e1e9_49e0_ad77_eb6833be398a, mw3667a5e1_02c9_44a0_acb4_b0431faa822d, mw4638f126_8cb8_4021_ab41_6ae195743ba0, mw88ca8d9a_f5cf_41bf_9d9d_fc48f6e1a19e) = (kgp130On * mw3667a5e1_02c9_44a0_acb4_b0431faa822d * mw4638f126_8cb8_4021_ab41_6ae195743ba0 - kgp130Off * mw1d9426a3_e1e9_49e0_ad77_eb6833be398a) / mw88ca8d9a_f5cf_41bf_9d9d_fc48f6e1a19e
- function_48(mw1d9426a3_e1e9_49e0_ad77_eb6833be398a, mw88ca8d9a_f5cf_41bf_9d9d_fc48f6e1a19e, mwbd1d5bc3_d4b9_4aec_9b86_6f776da20a30) = mwbd1d5bc3_d4b9_4aec_9b86_6f776da20a30 * mw1d9426a3_e1e9_49e0_ad77_eb6833be398a / mw88ca8d9a_f5cf_41bf_9d9d_fc48f6e1a19e
- function_49(mw3667a5e1_02c9_44a0_acb4_b0431faa822d, mw88ca8d9a_f5cf_41bf_9d9d_fc48f6e1a19e, mwbd1d5bc3_d4b9_4aec_9b86_6f776da20a30) = mwbd1d5bc3_d4b9_4aec_9b86_6f776da20a30 * mw3667a5e1_02c9_44a0_acb4_b0431faa822d / mw88ca8d9a_f5cf_41bf_9d9d_fc48f6e1a19e
- function_50(mwbd1d5bc3_d4b9_4aec_9b86_6f776da20a30, mwe9501423_9fb4_494b_b5b6_288f3fcb17b5, mwf7796221_1fea_4274_a93e_c00adbf5778c) = mwbd1d5bc3_d4b9_4aec_9b86_6f776da20a30 * mwf7796221_1fea_4274_a93e_c00adbf5778c / mwe9501423_9fb4_494b_b5b6_288f3fcb17b5
- function_33(kgp130Off, kgp130On, mw6335d5d7_c7b0_4bc0_b883_f7ee4915c2c3, mw7becb5fe_8da8_4285_a821_0d77ad811b62, mwd65b5b39_dc1b_4e77_a999_67277a880e5e, mwe9501423_9fb4_494b_b5b6_288f3fcb17b5) = (kgp130On * mwd65b5b39_dc1b_4e77_a999_67277a880e5e * mw7becb5fe_8da8_4285_a821_0d77ad811b62 - kgp130Off * mw6335d5d7_c7b0_4bc0_b883_f7ee4915c2c3) / mwe9501423_9fb4_494b_b5b6_288f3fcb17b5
- function_34(kgp130Off, kgp130On, mw147d30ec_478e_4090_b496_128a131d29eb, mw4638f126_8cb8_4021_ab41_6ae195743ba0, mw88ca8d9a_f5cf_41bf_9d9d_fc48f6e1a19e, mwab41493c_6349_45f1_a226_3030cfed0e06) = (kgp130On * mw4638f126_8cb8_4021_ab41_6ae195743ba0 * mw147d30ec_478e_4090_b496_128a131d29eb - kgp130Off * mwab41493c_6349_45f1_a226_3030cfed0e06) / mw88ca8d9a_f5cf_41bf_9d9d_fc48f6e1a19e
- function_35(mw53ffe9e6_beef_45c4_90a5_a79197ed506e, mwc4c58db7_5535_4590_aaa5_bbc8ed53cdab) = mwc4c58db7_5535_4590_aaa5_bbc8ed53cdab / mw53ffe9e6_beef_45c4_90a5_a79197ed506e
- function_36(mw30ae63db_6cd3_4b6f_93ad_3350cd360bcc, mw53ffe9e6_beef_45c4_90a5_a79197ed506e, mw88a75379_f9a1_4acc_baeb_94c32bb736a5) = mw88a75379_f9a1_4acc_baeb_94c32bb736a5 * mw30ae63db_6cd3_4b6f_93ad_3350cd360bcc / mw53ffe9e6_beef_45c4_90a5_a79197ed506e
- function_37(mw1f41474c_c399_4a60_a53a_9926dd092e8d, mw53ffe9e6_beef_45c4_90a5_a79197ed506e) = mw1f41474c_c399_4a60_a53a_9926dd092e8d / mw53ffe9e6_beef_45c4_90a5_a79197ed506e
- function_38(mw53ffe9e6_beef_45c4_90a5_a79197ed506e, mwbbbce920_e8dd_4320_9386_fc94bfb2fc99, mwbcb5a310_9b67_405e_89ec_43d25e8cc93d) = mwbcb5a310_9b67_405e_89ec_43d25e8cc93d * mwbbbce920_e8dd_4320_9386_fc94bfb2fc99 / mw53ffe9e6_beef_45c4_90a5_a79197ed506e
- function_39(mwa8d72918_f6c2_4d81_bf3b_fc2b464d5e69, mwe9501423_9fb4_494b_b5b6_288f3fcb17b5) = mwa8d72918_f6c2_4d81_bf3b_fc2b464d5e69 / mwe9501423_9fb4_494b_b5b6_288f3fcb17b5
- function_40(mw06241335_b5f2_47ed_bdcc_ef77b68a2b98, mw2c9b0499_3325_4394_8af3_bbf653a944a0, mwe9501423_9fb4_494b_b5b6_288f3fcb17b5) = mw06241335_b5f2_47ed_bdcc_ef77b68a2b98 * mw2c9b0499_3325_4394_8af3_bbf653a944a0 / mwe9501423_9fb4_494b_b5b6_288f3fcb17b5
- function_41(mw114aa90f_5f5b_4fe8_9406_361c8489b6a1, mw53ffe9e6_beef_45c4_90a5_a79197ed506e, mw5832a2dc_ee18_44df_aa59_ccb21cb74df2) = mw5832a2dc_ee18_44df_aa59_ccb21cb74df2 * mw114aa90f_5f5b_4fe8_9406_361c8489b6a1 / mw53ffe9e6_beef_45c4_90a5_a79197ed506e
- function_42(kgp130Off, kgp130On, mw03db56ac_8dc6_4931_ae82_fef706d2ee3d, mw53ffe9e6_beef_45c4_90a5_a79197ed506e, mwa2d8dd1c_bb9a_4552_8738_e24671651c1d, mwf345ed7a_0622_403c_b816_c8749a2c9ded) = (kgp130On * mwf345ed7a_0622_403c_b816_c8749a2c9ded * mw03db56ac_8dc6_4931_ae82_fef706d2ee3d - kgp130Off * mwa2d8dd1c_bb9a_4552_8738_e24671651c1d) / mw53ffe9e6_beef_45c4_90a5_a79197ed506e
- function_10(mw0eb6c959_d408_45a0_a450_928b8c5876bb, mw42054cd7_17af_46da_970c_7f99151906ad, mw88ca8d9a_f5cf_41bf_9d9d_fc48f6e1a19e, mw9442cd0e_4d7c_4ba6_a695_f84919bdf569, mwe8fc1900_f07d_468b_b5c8_15400a583c3d) = mw9442cd0e_4d7c_4ba6_a695_f84919bdf569 * mw0eb6c959_d408_45a0_a450_928b8c5876bb * mw42054cd7_17af_46da_970c_7f99151906ad / (mwe8fc1900_f07d_468b_b5c8_15400a583c3d + mw42054cd7_17af_46da_970c_7f99151906ad) / mw88ca8d9a_f5cf_41bf_9d9d_fc48f6e1a19e
- function_11(mw39c2e431_fdc3_4964_be29_6ca856620b1b, mw88ca8d9a_f5cf_41bf_9d9d_fc48f6e1a19e, mwd36b0261_2480_4cab_9222_2cf8fb0e65dc, mwfd291862_195f_4979_94b5_b4e5ae1b7d52) = mwd36b0261_2480_4cab_9222_2cf8fb0e65dc * mw39c2e431_fdc3_4964_be29_6ca856620b1b / (mwfd291862_195f_4979_94b5_b4e5ae1b7d52 + mw39c2e431_fdc3_4964_be29_6ca856620b1b) / mw88ca8d9a_f5cf_41bf_9d9d_fc48f6e1a19e
- function_12(kRdeg, mw10315fa3_6f13_4618_bda8_a8694bd3c374, mw88ca8d9a_f5cf_41bf_9d9d_fc48f6e1a19e) = kRdeg * mw10315fa3_6f13_4618_bda8_a8694bd3c374 / mw88ca8d9a_f5cf_41bf_9d9d_fc48f6e1a19e

Parameters
kRLOn = 0.384; kRLOff = 1.92; kgp130On = 20.52; kgp130Off = 1.026; kRAct = 155; kRint = 1.96; kRsynth = 0.0685; kRdeg (kRintBasal) = 0.1561; kIL6Synth (ksynthIL6) = 0.0063; kIL6Decay (kdegIL6) = 34.82; kCRPDecay (kdegCRP) = 0.36; mwfd291862_195f_4979_94b5_b4e5ae1b7d52 (KmSTATDephos) = 5.34
mwd36b0261_2480_4cab_9222_2cf8fb0e65dc (VmSTATDephos) = 0.62; mw1667a8e0_9d20_4e59_ba51_596148aba787 (VmRDephos) = 0.525; mwfcf06900_5f2f_4bb3_bb1f_12023612b8a8 (KmRDephos) = 155.3; mw9442cd0e_4d7c_4ba6_a695_f84919bdf569 (kcatSTATPhos) = 145; mwe8fc1900_f07d_468b_b5c8_15400a583c3d (KmSTATPhos) = 219; mw08950572_81b0_4570_b2e4_b9c3462c1425 (KmProtSynth) = 10; mw92d854a7_8aaf_458e_b5e2_20a63ce9b654 (VmProtSynth) = 330; mw862f1480_c60c_4863_a565_b2c1c77e238e (kCRPSecretion) = 0.5; mw65c85954_5ca0_4df2_9e22_ff2aa3fbe3f1 (ksynthCRP) = 0.42; mwc4c58db7_5535_4590_aaa5_bbc8ed53cdab (ksynthsR) = 0.1; mw88a75379_f9a1_4acc_baeb_94c32bb736a5 (kdegsR) = 0.3; mw1f41474c_c399_4a60_a53a_9926dd092e8d (ksynthsgp130) = 3.9
mwbcb5a310_9b67_405e_89ec_43d25e8cc93d (kdegsgp130) = 1; mwa8d72918_f6c2_4d81_bf3b_fc2b464d5e69 (ksynthIL6Gut) = 0.036; mw06241335_b5f2_47ed_bdcc_ef77b68a2b98 (kdegIL6Gut) = 1; mwce10678d_8197_408c_ad47_1daec8104cd8 (kdistTissueToSerum) = 0.8473; mwc67e1333_079a_4bea_9b4f_0a1b15ddd7bb (kdistSerumToTissue) = 1.2125; mw5832a2dc_ee18_44df_aa59_ccb21cb74df2 (kRShedding) = 0.0054; mwf44f7f27_5bb1_4c7f_8964_560fa5e1743a (kintActiveR) = 0.01; mwdc9e2eb7_c8f4_4026_a8d0_eff8ce1f1aea (infusionTime) = 1; mw640ca705_e089_4c64_a5f4_9562317e8c76 (kAbSerumToLiver) = 0.0208333; mw43ccad8c_cabf_4eaf_90d5_e06ae43be2cb (kAbLiverToSerum) = 0.0208333; mw9f83bdd3_3aa1_47ff_abd6_54e5ce60704a (kAbSerumToGut) = 0.0104167; mwa071fdbe_d498_4620_a7a4_940aa31c8161 (kAbGutToSerum) = 0.0208333
mw2c605ff5_50f5_45f2_a70c_53fcd866d14c (VSerum) = 2.88; mwc691d0d1_8c1b_4ce4_85c6_1315c42e97b1 (VLiver) = 2.88; mwa8283449_0e21_41a1_baac_ebf697b3555a (VGut) = 1.44; mw6729db10_c577_4319_b355_2e3f11c0f942 (VPeriph) = 0.576; mw434adaf5_cef0_4a33_9ad2_a4e49e1fd825 (QSerumLiver) = 0.06; mw6a5e10a9_d442_4dde_8ec3_6a26c9807374 (QSerumGut) = 0.03; mw1366c3b5_e79b_44a7_93cc_ee09d383eabf (QSerumPeriph) = 0.001; mwf67caf9d_2f4b_4986_abf2_e6090bbb72ce (kAbSerumToPeriph) = 0.000347222; mw4aea26f6_8860_414c_97f5_40d325196f2e (kAbPeriphToSerum) = 0.00173611; mwbd1d5bc3_d4b9_4aec_9b86_6f776da20a30 (kdegAb) = 0.0018; parameter_1 (Dose Q1W) = 0; parameter_2 (Dose Q2W) = 0
parameter_3 (Dose Q4W) = 0; Metabolite_80 (Initial for CRP) = 221.064; ModelValue_3 (Initial for Dose Q1W) = 0; ModelValue_4 (Initial for Dose Q2W) = 0; ModelValue_5 (Initial for Dose Q4W) = 0

Initial assignments
- mw640ca705_e089_4c64_a5f4_9562317e8c76 = mw434adaf5_cef0_4a33_9ad2_a4e49e1fd825 / mw2c605ff5_50f5_45f2_a70c_53fcd866d14c
- mw43ccad8c_cabf_4eaf_90d5_e06ae43be2cb = mw434adaf5_cef0_4a33_9ad2_a4e49e1fd825 / mwc691d0d1_8c1b_4ce4_85c6_1315c42e97b1
- mw9f83bdd3_3aa1_47ff_abd6_54e5ce60704a = mw6a5e10a9_d442_4dde_8ec3_6a26c9807374 / mw2c605ff5_50f5_45f2_a70c_53fcd866d14c
- mwa071fdbe_d498_4620_a7a4_940aa31c8161 = mw6a5e10a9_d442_4dde_8ec3_6a26c9807374 / mwa8283449_0e21_41a1_baac_ebf697b3555a
- mwf67caf9d_2f4b_4986_abf2_e6090bbb72ce = mw1366c3b5_e79b_44a7_93cc_ee09d383eabf / mw2c605ff5_50f5_45f2_a70c_53fcd866d14c
- mw4aea26f6_8860_414c_97f5_40d325196f2e = mw1366c3b5_e79b_44a7_93cc_ee09d383eabf / mw6729db10_c577_4319_b355_2e3f11c0f942
- Metabolite_80 = mw114aa90f_5f5b_4fe8_9406_361c8489b6a1
- ModelValue_3 = parameter_1
- ModelValue_4 = parameter_2
- ModelValue_5 = parameter_3

Events
- Week1: when time >= 168, set mwf345ed7a_0622_403c_b816_c8749a2c9ded = mwf345ed7a_0622_403c_b816_c8749a2c9ded + ModelValue_3 * 2.346
- Week2: when time >= 336, set mwf345ed7a_0622_403c_b816_c8749a2c9ded = mwf345ed7a_0622_403c_b816_c8749a2c9ded + ModelValue_3 * 2.346 + ModelValue_4 * 2.346
- Week3: when time >= 504, set mwf345ed7a_0622_403c_b816_c8749a2c9ded = mwf345ed7a_0622_403c_b816_c8749a2c9ded + ModelValue_3 * 2.346
- Week4: when time >= 672, set mwf345ed7a_0622_403c_b816_c8749a2c9ded = mwf345ed7a_0622_403c_b816_c8749a2c9ded + (ModelValue_3 + ModelValue_4 + ModelValue_5) * 2.346
- Week5: when time >= 840, set mwf345ed7a_0622_403c_b816_c8749a2c9ded = mwf345ed7a_0622_403c_b816_c8749a2c9ded + ModelValue_3 * 2.346
- Week6: when time >= 1008, set mwf345ed7a_0622_403c_b816_c8749a2c9ded = mwf345ed7a_0622_403c_b816_c8749a2c9ded + (ModelValue_3 + ModelValue_4) * 2.346
- Week7: when time >= 1176, set mwf345ed7a_0622_403c_b816_c8749a2c9ded = mwf345ed7a_0622_403c_b816_c8749a2c9ded + ModelValue_3 * 2.346
- Week8: when time >= 1344, set mwf345ed7a_0622_403c_b816_c8749a2c9ded = mwf345ed7a_0622_403c_b816_c8749a2c9ded + (ModelValue_3 + ModelValue_4 + ModelValue_5) * 2.346
- Week9: when time >= 1512, set mwf345ed7a_0622_403c_b816_c8749a2c9ded = mwf345ed7a_0622_403c_b816_c8749a2c9ded + ModelValue_3 * 2.346
- Week10: when time >= 1680, set mwf345ed7a_0622_403c_b816_c8749a2c9ded = mwf345ed7a_0622_403c_b816_c8749a2c9ded + (ModelValue_3 + ModelValue_4) * 2.346
- Week11: when time >= 1848, set mwf345ed7a_0622_403c_b816_c8749a2c9ded = mwf345ed7a_0622_403c_b816_c8749a2c9ded + ModelValue_3 * 2.346
- Week12: when time >= 2016, set mwf345ed7a_0622_403c_b816_c8749a2c9ded = mwf345ed7a_0622_403c_b816_c8749a2c9ded + (ModelValue_3 + ModelValue_4 + ModelValue_5) * 2.346
- Week0: when time >= 0.1, set mwf345ed7a_0622_403c_b816_c8749a2c9ded = mwf345ed7a_0622_403c_b816_c8749a2c9ded + ModelValue_3 * 2.346 + ModelValue_4 * 2.346 + ModelValue_5 * 2.346

This is Dwivedi2014 - Crohns IL6 Disease model - sgp130 activity (BioModels BIOMD0000000536).

Organism: Homo sapiens
Publication: PMID 24402116
Annotated as: Reactome REACT_27307.1, DOID:8778, GO:0004915, GO:0007259

Dwivedi2014 - Crohns IL6 Disease model - sgp130 activity
This model is comprised of four models:
[BIOMD0000000534] Healthy Volunteer model
[BIOMD0000000535] Crohn's Disease - IL-6 Antibody
[BIOMD0000000536] Crohn's Disease - sgp130FC
[BIOMD0000000537] Crohn's Disease - IL-6Ra Antibody
Possible avenues for Interleukin-6 (IL-6) inhibition in treating Crohn's disease are compared here. Each model refers to separate ligands. The system simulates differential activity of the ligands on the signalling of IL-6. This affects Signal Transducer and Activator of Transcription 3 (STAT3) activity on the production of biomarker C-Reactive Protein (CRP) expression.
The figure referring to this Crohn's Disease model is 6b.
This model is described in the article:
A multiscale model of interleukin-6-mediated immune regulation in Crohn's disease and its application in drug discovery and development.
Dwivedi G, Fitz L, Hegen M, Martin SW, Harrold J, Heatherington A, Li C.
CPT Pharmacometrics Syst Pharmacol 2014; 3: e89
Abstract:
In this study, we have developed a multiscale systems model of interleukin (IL)-6-mediated immune regulation in Crohn's disease, by integrating intracellular signaling with organ-level dynamics of pharmacological markers underlying the disease. This model was linked to a general pharmacokinetic model for therapeutic monoclonal antibodies and used to comparatively study various biotherapeutic strategies targeting IL-6-mediated signaling in Crohn's disease. Our work illustrates techniques to develop mechanistic models of disease biology to study drug-system interaction. Despite a sparse training data set, predictions of the model were qualitatively validated by clinical biomarker data from a pilot trial with tocilizumab. Model-based analysis suggests that strategies targeting IL-6, IL-6R?, or the IL-6/sIL-6R? complex are less effective at suppressing pharmacological markers of Crohn's than dual targeting the IL-6/sIL-6R? complex in addition to IL-6 or IL-6R?. The potential value of multiscale system pharmacology modeling in drug discovery and development is also discussed.CPT: Pharmacometrics & Systems Pharmacology (2014) 3, e89; doi:10.1038/psp.2013.64; advance online publication 8 January 2014. (part 2 of 2)